Scara5 (MGI:MGI:1918395)
GO-CAM causal activity model. Organism: Mus musculus.

Annotated activities:
- Scara5 acts causally upstream of or within cellular response to heat (occurs in lens) [direct assay: PMID 18755693]